# arabinan endo-1,5-alpha-L-arabinanase
EC 3.2.1.99
Class: Hydrolases > Glycosylases > Glycosidases, i.e. enzymes that hydrolyse O- and S-glycosyl compounds
Systematic name: 5-alpha-L-arabinan 5-alpha-L-arabinanohydrolase
Also called: endo-1,5-alpha-L-arabinanase; endo-alpha-1,5-arabanase; endo-arabanase; 1,5-alpha-L-arabinan 1,5-alpha-L-arabinanohydrolase; arabinan endo-1,5-alpha-L-arabinosidase (misleading)

## Reaction
Endohydrolysis of (1->5)-alpha-arabinofuranosidic linkages in (1->5)-arabinans

## Comment
Acts best on linear 1,5-alpha-L-arabinan. Also acts on branched arabinan, but more slowly.

## Orthologs
arabinan endo-1,5-alpha-L-arabinosidase (abnA, K06113)

## History
EC 3.2.1.99 created 1981, modified 2011

## References
Kaji A and Saheki T. Endo-arabinanase from Bacillus subtilis F-11. Biochim Biophys Acta 410:354-60 (1975) PMID:1096
Weinstein L and Albersheim P. Structure of Plant Cell Walls: IX. Purification and Partial Characterization of a Wall-degrading Endo-Arabanase and an Arabinosidase from Bacillus subtilis. Plant Physiol 63:425-432 (1979) PMID:16660741
Flipphi MJ et al. Molecular cloning, expression and structure of the endo-1,5-alpha-L-arabinase gene of Aspergillus niger. Appl Microbiol Biotechnol 40:318-26 (1993) PMID:7764386
Leal TF and de Sa-Nogueira I. Purification, characterization and functional analysis of an endo-arabinanase (AbnA) from Bacillus subtilis. FEMS Microbiol Lett 241:41-8 (2004) PMID:15556708
